Relations of Homo sapiens CSDE1 in Comparative Toxicogenomics Database, through Pathway Commons
This database curates links between chemicals and genes. Its gene-to-gene pairs are inferred by rule, often only because both genes are linked to the same chemical, so the cited papers may not show a direct effect.

CSDE1 has its expression controlled by FGF2 [PMID 37664457].
CSDE1 has its state changed by OGA.
CSDE1 is affected by 3',5'-cyclic UMP; 4,4'-sulfonyldiphenol [PMID 31601247, 34186270]; 4-phenylbutyric acid [PMID 14583596]; Aflatoxin B2 alpha [PMID 30157460]; CGP 52608 [PMID 28238834]; Cuprizon [PMID 34122009]; FR900359 [PMID 37730182]; Resveratrol [PMID 23557933]; aristolochic acid A [PMID 33212167]; atrazine [PMID 22378314]; benzatropine [PMID 34122009]; benzo[a]pyrene [PMID 27901495]; bisphenol A [PMID 34186270, 37567409]; dicrotophos [PMID 28302478]; diuron [PMID 35967413]; enzyme inhibitor [PMID 23301498]; fulvestrant [PMID 31601247]; hydrogen peroxide [PMID 20044591]; ivermectin [PMID 32959892]; methyl methanesulfonate [PMID 23649840]; microcystin RR [PMID 19111056]; nitrogen dioxide [PMID 27206323]; paracetamol [PMID 25704631]; quercetin [PMID 35688186]; quinoline [PMID 18645022].
CSDE1 is affected by ribonucleotide; sodium arsenite [PMID 12016162, 30528433]; sunitinib [PMID 31533062]; tanespimycin [PMID 31370342]; tetrahydropalmatine [PMID 20109541]; uranium atom [PMID 15672453]; valproic acid [PMID 23179753, 25979313, 27188386, 28001369, 29154799].
CSDE1 is in a complex with RORA.